Curated model of A. baumannii ATCC 19606 (BioModels MODEL2406250008): Taurine and hypotaurine metabolism; rn00620 Pyruvate metabolism; rn00680 Methane metabolism; rn00720 Carbon fixation pathways in prokaryotes; rn01100 Metabolic pathways; rn01120 Microbial metabolism in diverse environments; rn01200 Carbon metabolism
Organism: Acinetobacter baumannii ATCC 19606 = CIP 70.34 = JCM 6841
2 reactions and 2 genes.

- Acetyl-CoA + Orthophosphate <-> Acetyl phosphate + CoA in the cytoplasm. acetyl-CoA:phosphate acetyltransferase (EC 2.3.1.8), encoded by PROKKA_00635.
- Acetyl phosphate + ADP -> Acetate + ATP in the cytoplasm. ATP:acetate phosphotransferase (EC 2.7.2.1, 2.7.2.15), encoded by PROKKA_00634.

Genes: PROKKA_00635, PROKKA_00634